Organism: Flaveria brownii (Brown's yellowtops)

Member: Pyruvate, phosphate dikinase, chloroplastic, gene PPDK, UniProt Q39734, EC 2.7.9.1
  pyruvate + phosphate + ATP = phosphoenolpyruvate + AMP + diphosphate + H(+) [RHEA:10756]
  Cofactors: Mg(2+)
  Regulation: Activated by light-induced dephosphorylation. Inhibited by dark-induced phosphorylation. Both reactions are catalyzed by PDRP1 (By similarity). Very cold-tolerant.
  Location: Plastid, chloroplast
  Function: Formation of phosphoenolpyruvate, which is the primary acceptor of CO(2) in C4 and some Crassulacean acid metabolism plants.

Pathway: C4 acid pathway (photosynthesis) in Flaveria brownii (Brown's yellowtops).
